ZNF446 (Homo sapiens): relations recorded in Comparative Toxicogenomics Database
Gene-to-gene relations here were derived automatically, often by joining two papers through a shared chemical. They need not mean that one gene acts on the other.

ZNF446 is affected by 17beta-estradiol [PMID 31614463]; 2-palmitoylglycerol [PMID 37199045]; CGP 52608 [PMID 28238834]; FR900359 [PMID 37730182]; Resveratrol [PMID 23557933]; caffeine [PMID 35688186]; coumarin [PMID 35688186]; iron dichloride [PMID 35984750]; sunitinib [PMID 31533062].
ZNF446 is in a complex with RORA.